Curated chemical-gene interactions, Comparative Toxicogenomics Database
Organism: Aedes aegypti

Interactions in context:
- PARA protein affects the susceptibility to the compound (PMID 29064635)

Compound: cyhalothrin (MeSH C037304)
